Candidate Homo sapiens genes, from OCR of the figure and alias matching: LPA, TGFBR3, SMAD3, SMAD2, RHO, SMAD4, CNN1

Caption: Role of lysophosphatidic signaling via lysophosphatidic acid receptors in pulmonary fibrosis. (A), Alveolar epithelial cell stimulation by lysophosphatidic acid (LPA) activates the G-protein coupled receptor LPA2 and generation of mitochondrial reactive species (mtROS) promotes caspase-3 mediated apoptotic pathway. Rho/ROCK activation by LPA directs the fibrogenic signaling via αvβ6 and TGF-β. (B), In the lung vascular endothelial cells, the LPA/LPA1 activation leads to cytoskeletal changes and VE-cadherin-mediated junctional disruption. (C), LPA/LPA2 signaling in the fibroblasts stimulates the MAPK/ERK and PI3K/AKT pathways, resulting in enhanced TGF-β production and secretion. This results in activation of the TGF-β dependent profibrotic signaling mechanisms via TGF-βI/TGF-βII receptors and activation of SMAD proteins leading to myofibroblast differentiation and collagen production in PF. AKT—Protein kinase B, CNN1—Calponin1, Col1A1—Collagen Type I Alpha 1 chain, ERK—Extracellular signal-regulated kinase, Gαq,12/13,i/o—GTP-binding protein complex alpha subunit, LPA—lysophosphatidic acid, LPA1/2—lysophosphatidic acid receptor type1/2, LPAR—lysophosphatidic acid receptor, mtROS—mitochondrial reactive oxygen species, MAPK—mitogen-activated protein kinase, MLC—myosin light chain, PI3K—Phosphatidylinositol-3-kinase, Ras—RAS family of GTPases, Rho—Rho family of small GTPase, ROCK—Rho-associated coiled-coil containing protein kinase, SMAD2/3/4—Mothers Against Decapentaplegic Homolog 2/3/4, TGF-β—transforming growth factor beta, TGF-β RI/II—transforming growth factor beta receptor I/II, VE—Cadherin vascular endothelial cadherin.
Paper: Lipid Mediators Regulate Pulmonary Fibrosis: Potential Mechanisms and Signaling Pathways. Vidyani Suryadevara, et al. Int J Mol Sci. 2020 Jun;21(12):4257. PMC7352853, Figure 6
Pathway figure: Role of lysophosphatidic signaling via lysophosphatidic acid receptors in pulmonary fibrosis
